2,2'-bisphenol F
Danio rerio, Comparative Toxicogenomics Database, MeSH C047969

Interactions in context:
- 2,2'-bisphenol F inhibits the reaction [[6-fluorotestosterone co-treated with Norgestrel] binds to and results in increased activity of AR protein] (PMID 33049310)
- 2,2'-bisphenol F binds to and results in increased activity of ESR1 protein (PMID 33049310)
- 2,2'-bisphenol F binds to and results in increased activity of ESR2A protein (PMID 33049310)
- 2,2'-bisphenol F binds to and results in increased activity of ESR2B protein (PMID 33049310)
- 2,2'-bisphenol F binds to and results in increased activity of PPARG protein (PMID 33049310)
